CD40-NFKB signaling pathway
KEGG network element N00505, Homo sapiens
Type: Reference

## Definition
CD40LG -> CD40 -> (TRAF2+TRAF3) -> NIK -> IKKA -> (NFKB2+RELB)

## Steps
1) CD40LG activates CD40.
2) CD40 activates (TRAF2+TRAF3).
3) (TRAF2+TRAF3) activates NIK (MAP3K14).
4) NIK activates IKKA (CHUK).
5) IKKA activates (NFKB2+RELB).

## Genes
- CD40LG; CD40 ligand (GeneID 959)
- CD40; CD40 molecule (GeneID 958)
- TRAF2; TNF receptor associated factor 2 (GeneID 7186)
- TRAF3; TNF receptor associated factor 3 (GeneID 7187)
- MAP3K14; mitogen-activated protein kinase kinase kinase 14 (GeneID 9020)
- CHUK; conserved helix-loop-helix ubiquitous kinase (GeneID 1147)
- NFKB2; nuclear factor kappa B subunit 2 (GeneID 4791)
- RELB; RELB proto-oncogene, NF-kB subunit (GeneID 5971)

## Network maps
- TNF signaling (nt06516)
- TNF signaling (cancer) (nt06223)
- Human T-cell leukemia virus 1 (HTLV-1) (nt06160)

## Pathways
- NF-kappa B signaling pathway (hsa04064)

## References
- Hayden MS and Ghosh S. Regulation of NF-kappaB by TNF family cytokines. Semin Immunol 26:253-66 (2014) doi:10.1016/j.smim.2014.05.004
- Hobeika E et al. Signaling mechanisms regulating B-lymphocyte activation and tolerance. J Mol Med (Berl) 93:143-58 (2015) doi:10.1007/s00109-015-1252-8
- Elgueta R et al. Molecular mechanism and function of CD40/CD40L engagement in the immune system. Immunol Rev 229:152-72 (2009) doi:10.1111/j.1600-065X.2009.00782.x
- Bonizzi G and Karin M. The two NF-kappaB activation pathways and their role in innate and adaptive immunity. Trends Immunol 25:280-8 (2004) doi:10.1016/j.it.2004.03.008
